Mir194-2 (MGI:MGI:3618738)
Organism: Mus musculus
Type: Gene Ontology causal activity model

Annotated activities:
- Mir194-2 acts causally upstream of or within response to bacterium [PMID 24205035]
- Mir194-2 acts causally upstream of or within cellular response to lipopolysaccharide [PMID 18762567]
- Mir194-2 acts causally upstream of or within cellular response to mechanical stimulus [PMID 25959411]
- Mir194-2 acts causally upstream of or within cellular response to amino acid stimulus (occurs in liver) [PMID 20548288]
Other statements:
- Mir194-2 (part of RISC complex) [PMID 23185045]